Glycogen [starch] synthase, liver (glycogen(starch) synthase 2, GSY2, UniProt P27472)

Organism: Saccharomyces cerevisiae S288C
EC: 2.4.1.11

Reactions catalysed
Uridine diphosphate glucose => Amylose + Uridine 5'-diphosphate

Function
Transfers the glycosyl residue from UDP-Glc to the non-reducing end of alpha-1,4-glucan. Is believed to regulate the synthesis of glycogen.